Curated chemical-gene interactions, Comparative Toxicogenomics Database
Organism: Rattus norvegicus

Interactions in context:
- CTSG protein results in increased hydrolysis of the compound analog (PMID 6566611)
- ELANE protein results in increased hydrolysis of the compound analog (PMID 6566611)
- GGT1 protein affects the metabolism of the compound analog (PMID 6149445)

Compound: Aniline Compounds (MeSH D000814)
